Reaction: ATP + 4-Aminobutanoate + (R)-Pantoate <-> Diphosphate + AMP + Pantoyl-gamma-aminobutyric acid (SABIO-RK)

Mycobacterium tuberculosis: pantoate---beta-alanine ligase (EC 6.3.2.1), panC (P9WIL5). Source: Steady-State and Pre-Steady-State Kinetic Analysis of Mycobacterium tuberculosis Pantothenate Synthetase (PMID 11669627).
  ATP + (R)-Pantoate + 4-Aminobutanoate => Diphosphate + Pantoyl-gamma-aminobutyric acid + AMP; rate law Ping Pong Bi Bi; recombinant; pH 7.8, 25 °C; concentration((R)-Pantoate) 0.005 M, kcat/Km(4-Aminobutanoate) 0.81 M^-1 s^-1, concentration(ATP) 0.01 M, Km(4-Aminobutanoate) 0.335 ± 0.173 M, kcat 0.27 ± 0.06 s^-1